Phycocyanin
Mus musculus, Comparative Toxicogenomics Database, MeSH D010798

Interactions in context:
- Phycocyanin inhibits the reaction [2-Acetylaminofluorene results in increased expression of ABCB1 mRNA] (PMID 17303067)
- Phycocyanin inhibits the reaction [2-Acetylaminofluorene results in increased expression of ABCB1 protein] (PMID 17303067)
- Phycocyanin inhibits the reaction [2-Acetylaminofluorene results in increased phosphorylation of and results in increased activity of AKT1 protein] (PMID 17303067)
- Phycocyanin inhibits the reaction [Alloxan results in decreased phosphorylation of AKT1 protein] (PMID 26827782)
- Phycocyanin inhibits the reaction [Alloxan results in decreased expression of GCK protein] (PMID 26827782)
- Phycocyanin inhibits the reaction [Alloxan results in decreased expression of GCKR protein] (PMID 26827782)
- Phycocyanin inhibits the reaction [Hydrogen Peroxide results in decreased activity of GPX1 protein] (PMID 35112789)
- Phycocyanin inhibits the reaction [Carbon Tetrachloride results in increased expression of HGF mRNA] (PMID 20227401)
- Phycocyanin inhibits the reaction [Tetradecanoylphorbol Acetate results in increased expression of IL6 mRNA] (PMID 22986104)
- Phycocyanin inhibits the reaction [Tetradecanoylphorbol Acetate results in increased expression of IL6 protein] (PMID 22986104)
- Phycocyanin inhibits the reaction [Alloxan affects the phosphorylation of IRS1 protein] (PMID 26827782)
- Phycocyanin inhibits the reaction [Hydrogen Peroxide results in increased expression of MLKL protein] (PMID 35112789)
- Phycocyanin inhibits the reaction [2-Acetylaminofluorene results in increased localization of NFKB1 protein] (PMID 17303067)
- Phycocyanin inhibits the reaction [Tetradecanoylphorbol Acetate results in increased expression of ODC1 mRNA] (PMID 22986104)
- Phycocyanin inhibits the reaction [Tetradecanoylphorbol Acetate results in increased expression of ODC1 protein] (PMID 22986104)
- Phycocyanin inhibits the reaction [Tetradecanoylphorbol Acetate results in increased expression of PTGS2 mRNA] (PMID 22986104)
- Phycocyanin inhibits the reaction [Tetradecanoylphorbol Acetate results in increased expression of PTGS2 protein] (PMID 22986104)
- Phycocyanin inhibits the reaction [2-Acetylaminofluorene results in increased localization of RELA protein] (PMID 17303067)
- Phycocyanin inhibits the reaction [Hydrogen Peroxide results in increased expression of RIPK1 protein] (PMID 35112789)
- Phycocyanin inhibits the reaction [Hydrogen Peroxide results in increased expression of RIPK3 protein] (PMID 35112789)
- Phycocyanin inhibits the reaction [Hydrogen Peroxide results in decreased activity of SOD1 protein] (PMID 35112789)
- Phycocyanin inhibits the reaction [Tetradecanoylphorbol Acetate results in increased phosphorylation of STAT3 protein] (PMID 22986104)
- Phycocyanin inhibits the reaction [Carbon Tetrachloride results in increased expression of TGFB1 mRNA] (PMID 20227401)
- Phycocyanin inhibits the reaction [Tetradecanoylphorbol Acetate results in decreased expression of TGM2 mRNA] (PMID 22986104)
- Phycocyanin inhibits the reaction [Tetradecanoylphorbol Acetate results in decreased expression of TGM2 protein] (PMID 22986104)

Effects on cell and tissue processes:
- Phycocyanin inhibits the reaction [Hydrogen Peroxide results in increased negative regulation of mitochondrial membrane potential], in Cell Line, Testis, Leydig Cells (PMID 35112789)
- Phycocyanin inhibits the reaction [Hydrogen Peroxide results in increased positive regulation of programmed necrotic cell death], in Cell Line, Testis, Leydig Cells (PMID 35112789)
- Phycocyanin inhibits the reaction [Hydrogen Peroxide results in increased positive regulation of reactive oxygen species biosynthetic process], in Cell Line, Testis, Leydig Cells (PMID 35112789)
